Pathway: 3-phenylpropanoate degradation
Organism: Azotobacter vinelandii (strain DJ / ATCC BAA-1303)

Class: Aromatic compound metabolism

Member: 2,3-dihydroxyphenylpropionate/2,3-dihydroxicinnamic acid 1,2-dioxygenase, gene mhpB (Avin_15050), UniProt C1DRI2, EC 1.13.11.16
  3-(2,3-dihydroxyphenyl)propanoate + O2 = (2Z,4E)-2-hydroxy-6-oxonona-2,4-dienedioate + H(+) [RHEA:23840]
  (2E)-3-(2,3-dihydroxyphenyl)prop-2-enoate + O2 = (2Z,4E,7E)-2-hydroxy-6-oxonona-2,4,7-trienedioate + H(+) [RHEA:25054]
  Cofactors: Fe(2+)
  Function: Catalyzes the non-heme iron(II)-dependent oxidative cleavage of 2,3-dihydroxyphenylpropionic acid and 2,3-dihydroxicinnamic acid into 2-hydroxy-6-ketononadienedioate and 2-hydroxy-6-ketononatrienedioate, respectively.
  Evidence for the pathway: by sequence model
Member: 2-keto-4-pentenoate hydratase, gene mhpD (Avin_15110), UniProt C1DRI8, EC 4.2.1.80
  (S)-4-hydroxy-2-oxopentanoate = (2Z)-2-hydroxypenta-2,4-dienoate + H2O [RHEA:22580]
  Cofactors: a divalent metal cation
  Function: Catalyzes the conversion of 2-hydroxypentadienoic acid (enolic form of 2-oxopent-4-enoate) to 4-hydroxy-2-ketopentanoic acid.
  Evidence for the pathway: by sequence model
